Phenylalanine, tyrosine and tryptophan biosynthesis (phenylalanine) in Arabidopsis thaliana
Subsystem of OptFlux repository model AraGEM, a genome-scale metabolic model of Arabidopsis thaliana. It holds 2 reactions.

reaction | equation | compartment | EC | gene rule | PMID
R01373N_c: Prephenate hydro-lyase (decarboxylating) | Prephenate → Phenylpyruvate + H2O_c + CO2_c | cytosol | 4.2.1.91 | - | -
R06847_c: shikimate:NAD+ 3-oxidoreductase | Shikimate + NAD+ ⇌ 3-Dehydroshikimate + NADH + H+_c | cytosol | 1.1.1.282 | - | -